RHEA:43032: 3-chloro-D-alanine = 2-aminoprop-2-enoate + chloride + H(+)

Left side:
- 3-chloro-D-alanine [3-chloro-D-alanine zwitterion]: CHEBI:47291; formula C3H6ClNO2, charge 0; SMILES [NH3+][C@H](CCl)C(=O)[O-]
Right side:
- 2-aminoprop-2-enoate [2-ammonioprop-2-enoate]: CHEBI:76565; formula C3H5NO2, charge 0; SMILES C=C([NH3+])C(=O)[O-]
- chloride: CHEBI:17996; formula Cl, charge -1; SMILES [Cl-]
- H(+) [hydron]: CHEBI:15378; formula H, charge 1; SMILES [H+]
Reaction SMILES (left to right): [NH3+][C@H](CCl)C(=O)[O-]>>C=C([NH3+])C(=O)[O-].[Cl-].[H+]
Status: approved, chemically balanced.
Cross-references: MetaCyc RXN-15584
Comment: RHEA:43032 part of RHEA:18873

Literature: PMID:3132906, PMID:6791643
